Organism: Homo sapiens
Source: PhosphoSitePlus regulatory sites

Modified sites with a known effect (2):
- Y189 phosphorylation: EDAGLPSyEQAVALT | function: molecular association, regulation; ubiquitination; phosphorylation | process: carcinogenesis, induced; cell motility, induced | protein binding: Src (induced); NEDD4 (induced) | note: Robo1 ubiquitination; FAK phosphorylation | PMID 33037408
- Y207 phosphorylation: SVSPPPPyPGHTKGF | function: molecular association, regulation; phosphorylation | process: carcinogenesis, induced; cell motility, induced | protein binding: Src (induced); NEDD4 (induced) | note: FAK phosphorylation | PMID 33037408

Protein: PRRG4 (proline rich and Gla domain 4)
Protein type: Membrane protein, integral
UniProt: Q9BZD6
